L-tryptophan biosynthesis in Caldicellulosiruptor saccharolyticus (strain ATCC 43494 / DSM 8903 / Tp8T 6331)

Class: Amino-acid biosynthesis

Sub-pathway: L-tryptophan from chorismate
Step 2 of 5: Anthranilate phosphoribosyltransferase, gene trpD (Csac_2234), UniProt A4XLM7, EC 2.4.2.18
  N-(5-phospho-beta-D-ribosyl)anthranilate + diphosphate = 5-phospho-alpha-D-ribose 1-diphosphate + anthranilate [RHEA:11768]
  Cofactors: Mg(2+)
  Function: Catalyzes the transfer of the phosphoribosyl group of 5-phosphorylribose-1-pyrophosphate (PRPP) to anthranilate to yield N-(5'-phosphoribosyl)-anthranilate (PRA).
  Evidence for the pathway: by sequence model
Step 5 of 5: Tryptophan synthase alpha chain, gene trpA (Csac_2230), UniProt A4XLM3, EC 4.2.1.20
  (1S,2R)-1-C-(indol-3-yl)glycerol 3-phosphate + L-serine = D-glyceraldehyde 3-phosphate + L-tryptophan + H2O [RHEA:10532]
  Evidence for the pathway: by sequence model
